H2BC21 (histone cluster 2, H2be)
Signalling relations curated in SPIKE. Organism: Homo sapiens.

Member of: H2B (family)
Interacts with: KPNA1 (IP) [PMID 16713569]; BCCIP (Y2H) [PMID 16189514]; MAP4K4 (Y2H) [PMID 20936779]; PARP3 (IP) [PMID 17353931]; TAF1 (IP) [PMID 16713569]